PRSS23 (Homo sapiens): relations recorded in Comparative Toxicogenomics Database
Pathway Commons computed the links between genes from records about chemicals. Many just mean that two genes share a chemical or a treatment in the cited papers.

PRSS23 has its expression controlled by EGF [PMID 24758408]; ESR1 [PMID 23384675]; FGF2 [PMID 37664457]; NOG [PMID 27188386]; PPARA [PMID 19710929]; TGFB1 [PMID 30165855].
PRSS23 is affected by (-)-epigallocatechin 3-gallate [PMID 22079256]; 1,1,1-trichloro-2,2-bis(4-hydroxyphenyl)ethane [PMID 23384675]; 17alpha-ethynylestradiol [PMID 17557909, 18936297, 20170705, 23129252, 26865667]; 17beta-estradiol [PMID 15913882, 19167446, 19619570, 20049119, 21185374, 23019147 and 6 more]; 2,3,7,8-tetrachlorodibenzodioxine [PMID 19619570, 20106945, 22298810, 26377647, 32109520, 33387578 and 1 more]; 8-Br-cAMP [PMID 22079614]; Copper [PMID 20971185]; Delta(9)-tetrahydrocannabinol [PMID 29691375]; Enterolactone [PMID 19167446]; N(alpha)-methyl-L-tryptophan [PMID 22595364, 31054353]; Resveratrol [PMID 19167446]; aflatoxin B1 [PMID 20106945]; all-trans-retinoic acid [PMID 21934132]; avobenzone [PMID 31016361]; belinostat [PMID 26272509, 27188386]; benzo[a]pyrene [PMID 20106945, 21871943, 22228805, 22610609, 27901495, 30157460 and 1 more]; bis(2-ethylhexyl) phthalate [PMID 31163220]; bisphenol A [PMID 20170705, 22494775, 23384675, 30951980, 31601247, 33221593 and 1 more]; butan-1-ol [PMID 29432896]; cadmium atom [PMID 32484362]; calcitriol [PMID 21592394]; carbamazepine [PMID 25979313]; clomiphene [PMID 26865669]; cobalt dichloride [PMID 19320972, 19376846]; copper(II) oxide [PMID 22077320].
PRSS23 is affected by cosmetic [PMID 33325755]; coumestrol [PMID 19167446]; crocidolite asbestos [PMID 18687144]; cyclosporin A [PMID 20106945, 27989131]; cylindrospermopsin [PMID 24921660]; daidzein [PMID 23384675]; diethylstilbestrol [PMID 26865669]; dimethylarsinous acid [PMID 23487506]; dorsomorphin [PMID 27188386]; doxorubicin [PMID 29803840, 30031762]; entinostat [PMID 26272509, 27188386]; estrone [PMID 26865669]; ethanol [PMID 29432896]; flame retardant [PMID 33325755]; fonofos [PMID 22847954]; formaldehyde [PMID 27664576]; fulvestrant [PMID 26865669, 31601247]; genistein [PMID 23384675, 26865667, 26865669]; hexestrol [PMID 26865669]; mercury dibromide [PMID 26272509, 27188386]; mestranol [PMID 26865669]; methoxyacetic acid [PMID 20049119]; methylarsonous acid [PMID 23487506]; methylmercury chloride [PMID 23179753, 26272509, 27188386, 28001369]; methylparaben [PMID 31745603].
PRSS23 is affected by nickel atom [PMID 24768652, 25583101]; p-chloromercuribenzoic acid [PMID 26272509, 27188386]; palbociclib [PMID 22869556]; panobinostat [PMID 26272509, 27188386]; paracetamol [PMID 26690555, 33387578]; parathion [PMID 22847954]; perfluorononanoic acid [PMID 32588087]; perfluorooctane-1-sulfonic acid [PMID 32588087]; perfluorooctanoic acid [PMID 33325755]; phenobarbital [PMID 19159669]; phenylmercury acetate [PMID 26272509, 27188386]; phytoestrogen [PMID 33325755]; pirinixic acid [PMID 19710929]; plasticiser [PMID 33325755]; potassium chromate [PMID 22079256]; progesterone [PMID 21273126, 21795739, 23018184]; raloxifene hydrochloride [PMID 26865669]; ribonucleotide; silicon dioxide [PMID 25895662]; sodium arsenite [PMID 29301061]; sulindac sulfide [PMID 12734198]; sunitinib [PMID 31533062]; terbufos [PMID 22847954]; testosterone [PMID 21592394]; thapsigargin [PMID 29453283].
PRSS23 is affected by trichostatin A [PMID 24935251, 26272509, 27188386]; triclosan [PMID 30510588]; valproic acid [PMID 19101580, 23179753, 24383497, 24935251, 26272509, 27188386 and 2 more]; vorinostat [PMID 26272509, 27188386]; zearalenone [PMID 22494775]; zoledronic acid [PMID 24714768].